Protein kinase C-like 1 (PKC1, YBL105C, UniProt P24583); also called PKC 1

Organism: Saccharomyces cerevisiae S288C
EC: 2.7.11.13
General function: signal transduction
Specific function: Required for cell growth and for the G2->M transition of the cell division cycle. Mediates a protein kinase cascade; it activates BCK1 which itself activates MKK1/MKK2.

Pathways
Stress-activated signalling pathways: cell wall stress test 1 (PW007861)

Gene Ontology
Function: pexophagy; site of polarized growth; protein kinase C activity; cytoplasmic mRNA processing body assembly; regulation of nuclear-transcribed mRNA poly(A) tail shortening; metal ion binding; ATP binding; nucleus; cytoplasm; peptidyl-serine phosphorylation; cellular bud neck septin ring organization; regulation of fungal-type cell wall organization; protein phosphorylation; actin filament organization; intracellular signal transduction; signal transduction; cytoskeleton